SynGO synapse annotation of Syne1
GO-CAM causal activity model. Organism: Rattus norvegicus.
Rationale: figure 6; CPG2 Knockdown Disrupts Constitutive Glutamate Receptor Internalization figure 7; CPG2 Knockdown Disrupts Activity-Induced Internalization of AMPA Receptors. Experimental description: "Embryonic medium-density hippocampal cultures were made as described (Brewer et al., 1993)". This reference paper uses rats, and the cortical cultures were also made from rat; "For postnatal high-density cortical cultures, cortices from P1 rats were plated onto poly-D-lysine and laminin-coated 6 cm dishes at 1.5 × 106 cells per dish in Neurobasal A medium (Invitrogen), supplemented with 0.5 mM L-glutamine and B27." "Mouse monoclonal anti-CPG2 antibody 200A6.1 (IgG1) was generated against the peptide RKLESTLTGLEQSRERQERR (ResGen)" Which refers to sigma Anti-SYNE1 Antibody, clone 200A6, MABN857. Which in turn links to uniprot ID Q63128 (supposed brain-specific splice variant of SYNE1)

Annotated activities:
1. activity of Syne1 [PMID 15541315]
   part of: regulation of postsynaptic neurotransmitter receptor internalization (occurs in glutamatergic synapse (part of hippocampal formation)) [PMID 15541315]

Gene products: Syne1